MetaCyc pathway: gluconeogenesis III

14 reactions in ModelSEED biochemistry, ordered through shared intermediates.

1. rxn00220 | D-Glucose-6-phosphate phosphohydrolase | H2O + D-glucose-6-phosphate => Phosphate + D-Glucose | EC 3.1.3.58, 3.1.3.9; dG'0 -2.7 +/- 0.3 kcal/mol (openTECR)
2. rxn00248 | (S)-malate:NAD+ oxidoreductase | NAD + L-Malate <=> NADH + Oxaloacetate + H+ | EC 1.1.1.299, 1.1.1.37; dG'0 5.6 +/- 1.1 kcal/mol (openTECR)
3. rxn00305 | GTP:oxaloacetate carboxy-lyase (adding GTP;phosphoenolpyruvate-forming) | Oxaloacetate + GTP <=> CO2 + GDP + Phosphoenolpyruvate | EC 4.1.1.32
4. rxn00459 | 2-phospho-D-glycerate hydro-lyase (phosphoenolpyruvate-forming) | 2-Phospho-D-glycerate <=> H2O + Phosphoenolpyruvate | EC 4.2.1.11; dG'0 -0.8 +/- 0.3 kcal/mol (openTECR)
5. rxn00250 | Pyruvate:carbon-dioxide ligase (ADP-forming) | ATP + Pyruvate + H2CO3 <=> ADP + Phosphate + Oxaloacetate + H+ | EC 6.4.1.1; dG'0 -0.8 +/- 0.7 kcal/mol (openTECR)
6. rxn01106 | 2-Phospho-D-glycerate 2,3-phosphomutase | 2-Phospho-D-glycerate <=> 3-Phosphoglycerate | EC 5.4.2.1, 5.4.2.11, 5.4.2.12; dG'0 -1.4 +/- 0.2 kcal/mol (openTECR)
7. rxn01100 | ATP:3-phospho-D-glycerate 1-phosphotransferase | ATP + 3-Phosphoglycerate <=> ADP + 1,3-Bisphospho-D-glycerate | EC 2.7.2.3; dG'0 4.9 +/- 0.3 kcal/mol (openTECR)
8. rxn00781 | D-glyceraldehyde-3-phosphate:NAD+ oxidoreductase (phosphorylating) | NAD + Phosphate + Glyceraldehyde3-phosphate <=> NADH + H+ + 1,3-Bisphospho-D-glycerate | EC 1.2.1.12, 1.2.1.59; dG'0 0.5 +/- 0.6 kcal/mol (openTECR)
9. rxn02380 | beta-D-Glucose 6-phosphate ketol-isomerase | beta-D-Glucose 6-phosphate <=> D-fructose-6-phosphate | EC 5.3.1.9; dG'0 0.7 +/- 0.3 kcal/mol (openTECR)
10. rxn15116 | beta-D-fructose-1,6-bisphosphate D-glyceraldehyde-3-phosphate-lyase (glycerone-phosphate-forming) | beta-D-Fructose 1,6-bisphosphate <=> Glycerone-phosphate + Glyceraldehyde3-phosphate | EC 4.1.2.13; dG'0 5.6 +/- 0.5 kcal/mol (openTECR)
11. rxn00747 | D-glyceraldehyde-3-phosphate aldose-ketose-isomerase | Glyceraldehyde3-phosphate <=> Glycerone-phosphate | EC 5.3.1.1; dG'0 -1.9 +/- 0.1 kcal/mol (openTECR)
12. rxn15494 | beta-D-Fructose 1,6-bisphosphate 1-phosphohydrolase | H2O + beta-D-Fructose 1,6-bisphosphate <=> Phosphate + beta-D-Fructose 6-phosphate | EC 3.1.3.11; dG'0 -2.7 +/- 1.1 kcal/mol (openTECR)
13. rxn20522 | glucose-6-phosphate isomerase | beta-D-Glucose 6-phosphate <=> beta-D-Fructose 6-phosphate | EC 5.3.1.9; dG'0 0.7 +/- 0.3 kcal/mol (openTECR)
14. rxn33838 | Glucose 6 Phosphate Isomerase | D-glucose-6-phosphate <=> beta-D-Fructose 6-phosphate | EC 5.3.1.9; dG'0 0.7 +/- 0.3 kcal/mol (openTECR)

Classes: Gluconeogenesis; Sugar Biosynthesis; Carbohydrate Biosynthesis

Contains: D-sorbitol biosynthesis I